Reaction: 5-amino-6-(5-phospho-D-ribitylamino)uracil + H2O = 5-amino-6-(D-ribitylamino)uracil + phosphate
Mass and charge balanced.
Compounds:
- 5-amino-6-(5-phospho-D-ribitylamino)uracil (MNXM1365374; chebi:58421), C9H15N4O9P, charge -2, SMILES NC1=C(NC[C@H](O)[C@H](O)[C@H](O)COP(=O)([O-])[O-])NC(=O)NC1=O
- H2O (WATER; mnx:WATER), H2O, charge 0, SMILES [H]O[H]
- 5-amino-6-(D-ribitylamino)uracil (MNXM1371813; chebi:15934), C9H16N4O6, charge 0, SMILES NC1=C(NC[C@H](O)[C@H](O)[C@H](O)CO)NC(=O)NC1=O
- phosphate (MNXM9; chebi:43474), HO4P, charge -2, SMILES [H]OP(=O)([O-])[O-]

The same reaction in each source database:
- BiGG: 4-(1-D-Ribitylamino)-5-aminouracil + Phosphate = 5-Amino-6-(5'-phosphoribitylamino)uracil + H2O H2O
- KEGG: 5-Amino-6-(5'-phospho-D-ribitylamino)uracil + H2O <=> 5-Amino-6-(1-D-ribitylamino)uracil + Orthophosphate
- MetaCyc: 5-amino-6-(5-phospho-D-ribitylamino)uracil + H2O => 5-amino-6-(D-ribitylamino)uracil + phosphate
- Rhea: 5-amino-6-(5-phospho-D-ribitylamino)uracil + H2O = 5-amino-6-(D-ribitylamino)uracil + phosphate
- SABIO-RK: H2O + 5-Amino-6-(5'-phosphoribitylamino)uracil = Phosphate + 4-(1-D-Ribitylamino)-5-amino-2,6-dihydroxypyrimidine
- VMH: Water + 5-Amino-6-(5-phosphoribitylamino)uracil => hydrogenphosphate + 4-(1-D-Ribitylamino)-5-aminouracil

Names: 5-Amino-6-(1-D-ribitylamino)uracil synthase; Pyrimidine phosphatase; 5-amino-6-(5-phospho-D-ribitylamino)uracil phosphohydrolase; 5-amino-6-(5-phosphoribitylamino)uracil phosphatase; 5-amino-6-(5-phospho-D-ribitylamino)uracil phosphatase
EC numbers: 3.1.3.-; 3.1.3.104 (5-amino-6-(5-phospho-D-ribitylamino)uracil phosphatase)
Source identifiers: BiGG AUS, BiGG PMDPHT, KEGG R07280, MetaCyc RIBOPHOSPHAT-RXN, Rhea 25197, SABIO-RK 8920, VMH PMDPHT
MetaNetX MNXR198898
